LINC00700 (Homo sapiens): relations recorded in Comparative Toxicogenomics Database

LINC00700 is affected by (+)-catechin [PMID 24763279]; permethrin [PMID 37047231]; sodium arsenite [PMID 29301061].